MNXR178663: Transport of a dipeptide

Reaction: PMF (MNXM01) [side 1] + DIPEPTIDES (MNXM511494) [side 1] = PMF (MNXM01) [side 2] + DIPEPTIDES (MNXM511494) [side 2]
Mass and charge balanced. Transport between compartments.
Compounds:
- PMF (MNXM01; mnx:PMF), H, charge 1, SMILES [H+]
- DIPEPTIDES (MNXM511494; seedM:cpd26871), C4H6N2O3*2, charge 0, SMILES [*]C([NH3+])C(=O)NC([*])C(=O)[O-]

The same reaction in each source database:
- ModelSEED rxn29154 (Transport of a dipeptide; TRANS-RXN0-288.cp; dipeptide:proton symport): H+ [outside] + DIPEPTIDES [outside] = H+ [inside] + DIPEPTIDES [inside]
